an organophosphorus compound (cpd43830) in ModelSEED biochemistry

MetaCyc Organophosphorus-Compounds

Formed in:
- an organophosphorus compound [inside] <=> an organophosphorus compound [outside] (rxn58662)